# The Nocardial Hetero-oligomeric Cell Wall Channel (NfpA/B) Family (TC 1.B.58)

Transporter Classification Database family. Class 1: Channels/Pores; subclass 1.B: β-Barrel Porins. Superfamily: Outer Membrane Pore-forming Protein II (OMPP-II) Superfamily.

The cell wall outer membrane of Nocardia farcinica contains a cation-selective cell wall channel, which may be responsible for the limited permeability of the cell wall of N. farcinica to negatively charged antibiotics. Based on partial sequencing of the protein responsible for channel formation derived from N. farcinica ATTC 3318, Klackta et al. (2010) were able to identify the corresponding genes (nfa15890 and nfa15900) within the known genome of N. farcinica IFM 10152. The corresponding genes of N. farcinica ATTC 3318 were separately expressed in Escherichia coli and purified to homogeneity. The proteins were designated NfpA and NfpB, for N. farcinica porin A and B. The proteins together (but not alone) could form channels in lipid bilayer membranes.

The generalized reactin catalyzed by the NfpA/NfpB complex is:

small molecules (out) %u21CC small molecules (in).